Pathway figure: Multifunctional inhibitors of SARS-CoV-2 by MM/PBSA, essential dynamics, and molecular dynamic investigations
Paper: Multifunctional inhibitors of SARS-CoV-2 by MM/PBSA, essential dynamics, and molecular dynamic investigations. K. Amith Kumar, et al. J Mol Graph Model. 2021 Sep;107:107969-107969. PMC8220440, F2
Candidate Homo sapiens genes, from OCR of the figure and alias matching: TNF, TRADD, EBP, IL1B, LIF

Caption: TNF signaling pathway and Limonoids: Limonoids are known to prevent the release of proinflammatory cytokines via Nf-κB, JNK1/2, P38, and ERK1/2 signaling pathways.
